Corticosteroid 11-beta-dehydrogenase isozyme 2 (gene HSD11B2, UniProt P80365, HMDBP00717, locus 16q22); also called 11-DH2, 11-beta-HSD2, 11-beta-hydroxysteroid dehydrogenase type 2, NAD-dependent 11-beta-hydroxysteroid dehydrogenase, 11-beta-hydroxysteroid dehydrogenase type II, -HSD11 type II, 11-beta-HSD

Organism: Homo sapiens
EC: 1.1.1.-
Location: Microsome; Endoplasmic reticulum (Potential)
General function: Involved in oxidoreductase activity
Specific function: Catalyzes the conversion of cortisol to the inactive metabolite cortisone. Modulates intracellular glucocorticoid levels, thus protecting the nonselective mineralocorticoid receptor from occupation by glucocorticoids.
Domains: adh_short (PF00106)

Reactions:
An 11-beta-hydroxysteroid + NAD = an 11-oxosteroid + NADH (experimental data)

Associated metabolites:
NAD; NADH; Sodium; Glycyrrhetinic acid; Cortisol; NADP; NADPH; Tetrahydrocorticosterone; Corticosterone; Cortisone; 11-Dehydrocorticosterone; 3a,21-Dihydroxy-5b-pregnane-11,20-dione; Adrenosterone; 11b-Hydroxyandrost-4-ene-3,17-dione

Pathways:
11-beta-hydroxylase deficiency (CYP11B1) (SMP00575); 17-alpha-hydroxylase deficiency (CYP17) (SMP00566); 21-hydroxylase deficiency (CYP21) (SMP00576); 3-Beta-Hydroxysteroid Dehydrogenase Deficiency (SMP00718); Adrenal Hyperplasia Type 3 or Congenital Adrenal Hyperplasia due to 21-hydroxylase Deficiency (SMP00373); Adrenal Hyperplasia Type 5 or Congenital Adrenal Hyperplasia due to 17 Alpha-hydroxylase Deficiency (SMP00372); Aldosterone-regulated sodium reabsorption (map04960); Apparent mineralocorticoid excess syndrome (SMP00717); Congenital Lipoid Adrenal Hyperplasia (CLAH) or Lipoid CAH (SMP00371); Corticosterone methyl oxidase I deficiency (CMO I) (SMP00577); Corticosterone methyl oxidase II deficiency - CMO II (SMP00578); Steroid hormone biosynthesis (map00140); Steroidogenesis (SMP00130)

Gene Ontology:
Biological process: response to insulin stimulus; response to glucocorticoid stimulus; response to drug; response to hypoxia; regulation of blood volume by renal aldosterone; female pregnancy; response to food; glucocorticoid biosynthetic process
Cellular component: endoplasmic reticulum
Function: catalytic activity; binding; oxidoreductase activity
Molecular function: steroid binding; 11-beta-hydroxysteroid dehydrogenase [NAD(P)] activity; NAD binding
Process: metabolic process; oxidation reduction; physiological process; metabolism

References:
PMID 15489334, PMID 7859916, PMID 8530071, PMID 8611140, PMID 8611186, PMID 7593417, PMID 2889032, PMID 11350956, PMID 7608290, PMID 7670488, PMID 9398712, PMID 9683587, PMID 9661590, PMID 9851783, PMID 9707624, PMID 10489390, PMID 10523339, PMID 11238516